Glycan: (GlcN)1 (Man)2 (Ino-P)1
KEGG glycan G10995

## Properties
Mass: 485.4 (Ino-P)
Composition: (GlcN)1 (Man)2 (Ino-P)1

## Cross-references
CCSD
GlyTouCan: G60702BP
JCGGDB: JCGG-STR018257
